Pyruvate fermentation to lactate in Streptococcus uberis (strain ATCC BAA-854 / 0140J)

Class: Fermentation

Sub-pathway: (S)-lactate from pyruvate
Step 1 of 1: L-lactate dehydrogenase, gene ldh (SUB0879), UniProt B9DS53, EC 1.1.1.27
  (S)-lactate + NAD(+) = pyruvate + NADH + H(+) [RHEA:23444]
  Regulation: Allosterically activated by fructose 1,6-bisphosphate (FBP).
  Location: Cytoplasm
  Evidence for the pathway: by sequence model
